Pathway figure: Anthocyanin biosynthetic pathway in the carrot
Paper: Carrot Anthocyanins Genetics and Genomics: Status and Perspectives to Improve Its Application for the Food Colorant Industry. Massimo Iorizzo, et al. Genes (Basel). 2020 Aug;11(8):906. PMC7465225, Figure 3
Candidate Homo sapiens genes, from OCR of the figure and alias matching: ACACB, ACACA, LYST, CHRDL1, MYB, SLC47A1, GSTA2, GSTM1, GSTM3, GSTP1, GSTZ1, GSTA5, GSTK1, GSTA1, GSTA3, GSTA4, GSTM2, GSTM4, GSTM5, GSTT2, GSTO1, GSTO2, GSTT2B

Caption: Anthocyanin biosynthetic pathway in the carrot. Structural enzymes of the phenylpropanoid pathway participating in the formation of anthocyanins are in green: PAL, phenylalanine ammonia lyase; C4H, cinnamate 4-hydroxylase; 4CL, 4-coumaroyl (CoA-ligase); CHS, chalcone synthase; CHI, chalcone isomerase; F3H1, flavanone 3-hydroxylase 1; F3′H, flavonoid 3′-hydroxylase; F3′5′H, flavonoid 3′,5′-hydroxylase; DFR, dihydroflavonol reductase; ANS, anthocyanidin synthase; GT, glycosyltransferase; AT, acyltransferase; MT, methyltransferase. Enzymes involved in anthocyanin transport are in blue: GST, glutathione S-transferase; MATE, multi-antimicrobial extrusion. Regulatory enzymes composing theMYB-bHLH-WD40 (MBW) complex are in purple and their regulations of anthocyanin-related genes are indicated by purple solid and dashed arrows when the regulation is confirmed or potential, respectively. Other metabolic enzymes known to influence anthocyanin accumulation are in black: FNS, flavone synthase; FLS, flavonol synthase; ANR, anthocyanidin reductase; ACC, Acetyl-CoA carboxylase. Related branches of competing pathways leading to the production of non-anthocyanin compounds are indicated in yellow. For each enzyme family, the number of corresponding coding genes identified in carrots (from ) is indicated in the brackets (for MBW enzymes, only the number of coding genes orthologous to anthocyanin-related genes from other species in indicated). Functionally characterized enzymes are highlighted, and DcbHLH3 and DcTTG1 are indicated as the best candidates, but they were not functionally validated in planta. Abbreviations—dihydroflavonols: DHM, dihydromyricetin; DHK, dihydrokaempferol; DHQ, dihydroquercetin.
